Curated chemical-gene interactions, Comparative Toxicogenomics Database
Organism: Homo sapiens

The compound results in increased expression of protein:
- CCR7, CD274, CD80, CD86, IL6 (PMID 32642412)
- IFNA, TNF (PMID 30807757)
- CXCL10 (PMID 26682054)

The compound results in increased phosphorylation of protein:
- AKT1, IKBKG, IRF7, RELA, TBK1 (PMID 30807757)

The compound results in increased expression of mRNA:
- IFIT1 (PMID 28003376)
- IFNA2 (PMID 29107001)

The compound results in increased activity of protein:
- TLR9 (PMID 26682054)

Interactions in context:
- 1,1-dimethylbutyl-1-deoxy-Delta(9)-THC inhibits the reaction [the compound results in increased phosphorylation of AKT1 protein] (PMID 30807757)
- Dronabinol analog inhibits the reaction [the compound results in increased phosphorylation of AKT1 protein] (PMID 30807757)
- JHW 015 inhibits the reaction [the compound results in increased phosphorylation of AKT1 protein] (PMID 30807757)
- [the compound co-treated with Arsenic Trioxide] results in increased expression of BAX protein (PMID 32642412)
- [the compound co-treated with Arsenic Trioxide] results in increased expression of CD274 protein (PMID 32642412)
- Arsenic Trioxide inhibits the reaction [the compound results in increased expression of CD80 protein] (PMID 32642412)
- [the compound co-treated with Arsenic Trioxide] results in decreased expression of CD80 protein (PMID 32642412)
- Arsenic Trioxide inhibits the reaction [the compound results in increased expression of CD86 protein] (PMID 32642412)
- [the compound co-treated with Arsenic Trioxide] results in decreased expression of CD86 protein (PMID 32642412)
- bafilomycin A1 inhibits the reaction [the compound results in increased expression of CXCL10 protein] (PMID 26682054)
- Chloroquine inhibits the reaction [the compound results in increased expression of CXCL10 protein] (PMID 26682054)
- [Prednisolone results in increased susceptibility to Protein Kinase Inhibitors] inhibits the reaction [the compound results in increased expression of IFIT1 mRNA] (PMID 28003376)
- [Protein Kinase Inhibitors results in increased susceptibility to Prednisolone] inhibits the reaction [the compound results in increased expression of IFIT1 mRNA] (PMID 28003376)
- 1,1-dimethylbutyl-1-deoxy-Delta(9)-THC inhibits the reaction [the compound results in increased expression of IFNA protein] (PMID 30807757)
- Dronabinol analog inhibits the reaction [the compound results in increased expression of IFNA protein] (PMID 30807757)
- JHW 015 inhibits the reaction [the compound results in increased expression of IFNA protein] (PMID 30807757)
- Dronabinol inhibits the reaction [the compound results in increased expression of IFNA2 mRNA] (PMID 29107001)
- 1,1-dimethylbutyl-1-deoxy-Delta(9)-THC inhibits the reaction [the compound results in increased phosphorylation of IKBKG protein] (PMID 30807757)
- Dronabinol analog inhibits the reaction [the compound results in increased phosphorylation of IKBKG protein] (PMID 30807757)
- JHW 015 inhibits the reaction [the compound results in increased phosphorylation of IKBKG protein] (PMID 30807757)
- 1,1-dimethylbutyl-1-deoxy-Delta(9)-THC inhibits the reaction [the compound results in increased phosphorylation of IRF7 protein] (PMID 30807757)
- Dronabinol analog inhibits the reaction [the compound results in increased phosphorylation of IRF7 protein] (PMID 30807757)
- JHW 015 inhibits the reaction [the compound results in increased phosphorylation of IRF7 protein] (PMID 30807757)
- 1,1-dimethylbutyl-1-deoxy-Delta(9)-THC inhibits the reaction [the compound results in increased phosphorylation of RELA protein] (PMID 30807757)
- Dronabinol analog inhibits the reaction [the compound results in increased phosphorylation of RELA protein] (PMID 30807757)
- JHW 015 inhibits the reaction [the compound results in increased phosphorylation of RELA protein] (PMID 30807757)
- 1,1-dimethylbutyl-1-deoxy-Delta(9)-THC inhibits the reaction [the compound results in increased phosphorylation of TBK1 protein] (PMID 30807757)
- Dronabinol analog inhibits the reaction [the compound results in increased phosphorylation of TBK1 protein] (PMID 30807757)
- JHW 015 inhibits the reaction [the compound results in increased phosphorylation of TBK1 protein] (PMID 30807757)
- 1,1-dimethylbutyl-1-deoxy-Delta(9)-THC inhibits the reaction [the compound results in increased expression of TNF protein] (PMID 30807757)
- Arsenic Trioxide inhibits the reaction [the compound results in increased expression of TNF protein] (PMID 32642412)
- Dronabinol analog inhibits the reaction [the compound results in increased expression of TNF protein] (PMID 30807757)
- JHW 015 inhibits the reaction [the compound results in increased expression of TNF protein] (PMID 30807757)

Effects on cell and tissue processes:
- the compound results in increased negative regulation of reactive oxygen species biosynthetic process, in Dendritic Cells (PMID 32642412)
- Arsenic Trioxide inhibits the reaction [the compound results in increased plasmacytoid dendritic cell activation], in Dendritic Cells (PMID 32642412)
- the compound results in increased plasmacytoid dendritic cell activation, in Dendritic Cells (PMID 32642412)
- the compound inhibits the reaction [Arsenic Trioxide results in increased positive regulation of apoptotic process], in Dendritic Cells (PMID 32642412)
- Arsenic Trioxide inhibits the reaction [the compound results in increased positive regulation of interferon-alpha production], in Dendritic Cells (PMID 32642412)
- bafilomycin A1 inhibits the reaction [the compound results in increased positive regulation of interferon-alpha production], in Blood, Leukocytes, Mononuclear (PMID 26682054)
- Chloroquine inhibits the reaction [the compound results in increased positive regulation of interferon-alpha production], in Blood, Leukocytes, Mononuclear (PMID 26682054)
- the compound results in increased positive regulation of interferon-alpha production, in Leukocytes, Mononuclear (PMID 28003376)
- the compound results in increased positive regulation of interferon-alpha production, in Blood, Leukocytes, Mononuclear (PMID 26682054)
- the compound results in increased positive regulation of interferon-alpha production, in Dendritic Cells (PMID 32642412)
- Protein Kinase Inhibitors inhibits the reaction [the compound results in increased positive regulation of interferon-alpha production], in Leukocytes, Mononuclear (PMID 28003376)
- the compound inhibits the reaction [Arsenic Trioxide results in increased positive regulation of reactive oxygen species biosynthetic process], in Dendritic Cells (PMID 32642412)

Compound: CpG ODN 2216 (MeSH C526902)
